MNXR142346: ubiquinol-6 cytochrome c reductase

Reaction: 7 PMF [side 1] + 2 ubiquinone-6 [side 2] + 4 H(+) [side 2] + 4 Cytochrome c2 [side 2] = 7 PMF [side 2] + 2 ubiquinol-6 [side 2] + 4 Cytochrome c3 [side 2]
Mass and charge balanced. Transport between compartments.
Compounds:
- PMF (MNXM01; mnx:PMF), H, charge 1, SMILES [H+]
- ubiquinone-6 (MNXM1371361; chebi:52971), C39H58O4, charge 0, SMILES COC1=C(OC)C(=O)C(C/C=C(\C)CC/C=C(\C)CC/C=C(\C)CC/C=C(\C)CC/C=C(\C)CCC=C(C)C)=C(C)C1=O
- H(+) (MNXM1; mnx:PROTON), H, charge 1, SMILES [H+]
- Cytochrome c2 (MNXM731962; seedM:cpd00110), C42H42FeN8O8S2*4, charge -2, SMILES [*]NC(=O)[C@H](CSC(C)C1=C(C)C2=N/C1=C\C1=C(C)C(CCC(=O)[O-])=C3/C=C4\N=C(/C=C5/C(C)=C(C(C)SC[C@H](NC([*])=O)C(=O)N[*])/C(=C/2)N5[Fe]N13)C(C)=C4CCC(=O)[O-])NC([*])=O
- ubiquinol-6 (MNXM5319; chebi:52970), C39H60O4, charge 0, SMILES COC1=C(O)C(C)=C(C/C=C(\C)CC/C=C(\C)CC/C=C(\C)CC/C=C(\C)CC/C=C(\C)CCC=C(C)C)C(O)=C1OC
- Cytochrome c3 (MNXM731953; seedM:cpd00109), C42H42FeN8O8S2*4, charge -1, SMILES [*]NC(=O)[C@H](CSC(C)C1=C(C)C2=N/C1=C\C1=C(C)C(CCC(=O)[O-])=C3/C=C4\N=C(/C=C5/C(C)=C(C(C)SC[C@H](NC([*])=O)C(=O)N[*])/C(=C/2)N5[Fe+]N13)C(C)=C4CCC(=O)[O-])NC([*])=O

The same reaction in each source database:
- ModelSEED rxn09526 (ubiquinol-6 cytochrome c reductase; CYOR_u6m): 1.5 H+ [outside] + 2 Cytochrome c3+ [outside] + Ubiquinol-6 [outside] = 3.5 H+ [inside] + 2 Cytochrome c2+ [outside] + Ubiquinone-6 [outside]
